PNMA8A (PNMA-like 1)
Signalling relations curated in SPIKE. Organism: Homo sapiens.

Upstream: CREB1 activates (+) PNMA8A by transcription regulation. CREB1 TF target genes [Sherman 2010, PMID 20864035]